Reactions and enzymes of one metabolic pathway
1. L-Rhamnose <=> L-Rhamnofuranose
   enzyme: no enzyme assigned
   note: The pyranose and furanose ring forms of reducing sugars exist in equilibrium in aqueous solution, varying in proportion depending upon the monosaccharide.  The pyranose ring appears to be more stable than the furanose ring in aqueous solution (in |CITS: [MA98]| and reviewed in |CITS: [FRANKS87]|).  Some pyranase reactions can be enzyme-catalyzed (see |FRAME: CPLX0-7646|) |CITS: [15060078]|.; natural substrates
   ids: KEGG R02438; MetaCyc RXN-12149
2. L-rhamnofuranose + NAD+ = L-rhamno-1,4-lactone + NADH + H+
   enzyme: L-rhamnose 1-dehydrogenase (EC 1.1.1.173); L-rhamnose 1-dehydrogenase [NAD(P)+] (EC 1.1.1.378)
   note: natural substrates
   ids: KEGG R03942; MetaCyc L-RHAMNOSE-1-DEHYDROGENASE-RXN,RXN-12158_WOP; BRENDA BR33656
3. L-rhamnofuranose + NADP+ = L-rhamnono-1,4-lactone + NADPH + H+
   enzyme: L-rhamnose 1-dehydrogenase [NAD(P)+] (EC 1.1.1.378)
   note: natural substrates
   ids: MetaCyc RXN-12158
4. L-rhamnono-1,4-lactone + H2O = L-rhamnonate
   enzyme: L-rhamnono-1,4-lactonase (EC 3.1.1.65)
   note: natural substrates
   ids: KEGG R03772; MetaCyc L-RHAMNONO-14-LACTONASE-RXN; BRENDA BR47927
5. L-rhamnonate = 2-dehydro-3-deoxy-L-rhamnonate + H2O
   enzyme: L-rhamnonate dehydratase (EC 4.2.1.90) [Escherichia coli K-12 rhmD]
   note: natural substrates
   ids: KEGG R03774; MetaCyc L-RHAMNONATE-DEHYDRATASE-RXN; BRENDA BR48339
6. 2-dehydro-3-deoxy-L-rhamnonate + NAD+ = 2,4-didehydro-3-deoxy-L-rhamnonate + NADH + H+
   enzyme: 2-dehydro-3-deoxy-L-rhamnonate dehydrogenase (NAD+) (EC 1.1.1.401)
   note: natural substrates
   ids: MetaCyc RXN-12095; BRENDA BR51641
7. 2,4-didehydro-3-deoxy-L-rhamnonate + H2O = pyruvate + (S)-lactate
   enzyme: 2,4-didehydro-3-deoxy-L-rhamnonate hydrolase (EC 3.7.1.26)
   note: natural substrates
   ids: MetaCyc RXN-12096; BRENDA BR53051
Gene names in square brackets are Swiss-Prot proteins with that EC number.

Pathway: L-rhamnose degradation III (MetaCyc pathway; reactions matched in BKMS-react)